MNXR187319: reaction in the MetaNetX namespace

Reaction: 6-deoxycathasterone + Flavin + H2O = campestanol + Reduced flavin + O2
Not balanced or not checked.
Compounds:
- 6-deoxycathasterone (MNXM1371645; chebi:20714), C28H50O2, charge 0, SMILES CC(C)[C@H](C)C[C@H](O)[C@@H](C)[C@H]1CC[C@H]2[C@@H]3CC[C@H]4C[C@@H](O)CC[C@]4(C)[C@H]3CC[C@]12C
- Flavin (MNXM729101; seedM:cpd11630), C12H9N4O2*, charge 0, SMILES [*]N1C2=CC(C)=C(C)C=C2N=C2C(=O)NC(=O)N=C21
- H2O (WATER; mnx:WATER), H2O, charge 0, SMILES [H]O[H]
- campestanol (MNXM1371753; chebi:36799), C28H50O, charge 0, SMILES CC(C)[C@H](C)CC[C@@H](C)[C@H]1CC[C@H]2[C@@H]3CC[C@H]4C[C@@H](O)CC[C@]4(C)[C@H]3CC[C@]12C
- Reduced flavin (MNXM728242; seedM:cpd21035), C12H11N4O2*, charge 0, SMILES [*]N1C2=CC(C)=C(C)C=C2NC2C(=O)NC(=O)N=C21
- O2 (MNXM735438; chebi:15379), O2, charge 0, SMILES O=O

The same reaction in each source database:
- ModelSEED rxn47192: O2 + Campestanol + Reduced flavin = H2O + H+ + Flavin + 6-Deoxocathasterone
